Organism: Marinobacter nauticus (strain ATCC 700491 / DSM 11845 / VT8) (Marinobacter aquaeolei)

Sub-pathway: D-alanine from L-alanine
Step 1 of 1: Alanine racemase, gene alr (Maqu_2381), UniProt A1U388, EC 5.1.1.1
  L-alanine = D-alanine [RHEA:20249]
  Cofactors: pyridoxal 5'-phosphate
  Function: Catalyzes the interconversion of L-alanine and D-alanine. May also act on other amino acids.
  Evidence for the pathway: by sequence model

Pathway: D-alanine biosynthesis (amino-acid biosynthesis) in Marinobacter nauticus (strain ATCC 700491 / DSM 11845 / VT8) (Marinobacter aquaeolei).
